Organism: Homo sapiens
Source: TCDB, family

Members (3):
1. SFXN1, SFXN2, SFXN4

Category: Sideroflexin (SFXN) Family (formerly the Mitochondrial Tricarboxylate Carrier (MTC))